microRNA: mmu-miR-133a-5p
Species: Mus musculus
Database: miRTarBase
Content: experimentally tested microRNA to target interactions; genes are those of the organism named

Repressed targets with strong evidence (2):
- Ilf3 (interleukin enhancer binding factor 3): ELISA, Immunohistochemistry, Microarray, qRT-PCR, Western blot; PMID 25918244
- Rbpj (recombination signal binding protein for immunoglobulin kappa J region): Luciferase reporter assay, qRT-PCR, Western blot; PMID 27794430
